Organism: Rhodopseudomonas palustris (strain BisB5)

Member: Phospho-N-acetylmuramoyl-pentapeptide-transferase, gene mraY (RPD_3397), UniProt Q133W8, EC 2.7.8.13
  UDP-N-acetyl-alpha-D-muramoyl-L-alanyl-gamma-D-glutamyl-meso-2,6-diaminopimeloyl-D-alanyl-D-alanine + di-trans,octa-cis-undecaprenyl phosphate = di-trans,octa-cis-undecaprenyl diphospho-N-acetyl-alpha-D-muramoyl-L-alanyl-D-glutamyl-meso-2,6-diaminopimeloyl-D-alanyl-D-alanine + UMP [RHEA:28386]
  Cofactors: Mg(2+)
  Location: Cell inner membrane; Multi-pass membrane protein
  Evidence for the pathway: by sequence model
Member: Biosynthetic peptidoglycan transglycosylase, gene mtgA (RPD_0312), UniProt Q13ED9, EC 2.4.99.28
  [GlcNAc-(1->4)-Mur2Ac(oyl-L-Ala-gamma-D-Glu-L-Lys-D-Ala-D-Ala)](n)-di-trans,octa-cis-undecaprenyl diphosphate + beta-D-GlcNAc-(1->4)-Mur2Ac(oyl-L-Ala-gamma-D-Glu-L-Lys-D-Ala-D-Ala)-di-trans,octa-cis-undecaprenyl diphosphate = [GlcNAc-(1->4)-Mur2Ac(oyl-L-Ala-gamma-D-Glu-L-Lys-D-Ala-D-Ala)](n+1)-di-trans,octa-cis-undecaprenyl diphosphate + di-trans,octa-cis-undecaprenyl diphosphate + H(+) [RHEA:23708]
  Location: Cell inner membrane; Single-pass membrane protein
  Evidence for the pathway: by sequence model
Member: UDP-N-acetylglucosamine 1-carboxyvinyltransferase, gene murA (RPD_4281), UniProt Q130J1, EC 2.5.1.7
  phosphoenolpyruvate + UDP-N-acetyl-alpha-D-glucosamine = UDP-N-acetyl-3-O-(1-carboxyvinyl)-alpha-D-glucosamine + phosphate [RHEA:18681]
  Location: Cytoplasm
  Function: Cell wall formation. Adds enolpyruvyl to UDP-N-acetylglucosamine.
  Evidence for the pathway: by sequence model
Member: UDP-N-acetylenolpyruvoylglucosamine reductase, gene murB (RPD_3392), UniProt Q133X3, EC 1.3.1.98
  UDP-N-acetyl-alpha-D-muramate + NADP(+) = UDP-N-acetyl-3-O-(1-carboxyvinyl)-alpha-D-glucosamine + NADPH + H(+) [RHEA:12248]
  Cofactors: FAD
  Location: Cytoplasm
  Evidence for the pathway: by sequence model
Member: UDP-N-acetylmuramate--L-alanine ligase, gene murC (RPD_3393), UniProt Q133X2, EC 6.3.2.8
  UDP-N-acetyl-alpha-D-muramate + L-alanine + ATP = UDP-N-acetyl-alpha-D-muramoyl-L-alanine + ADP + phosphate + H(+) [RHEA:23372]
  Location: Cytoplasm
  Evidence for the pathway: by sequence model
Member: UDP-N-acetylglucosamine--N-acetylmuramyl-(pentapeptide) pyrophosphoryl-undecaprenol N-acetylglucosamine transferase, gene murG (RPD_3394), UniProt Q133X1, EC 2.4.1.227
  di-trans,octa-cis-undecaprenyl diphospho-N-acetyl-alpha-D-muramoyl-L-alanyl-D-glutamyl-meso-2,6-diaminopimeloyl-D-alanyl-D-alanine + UDP-N-acetyl-alpha-D-glucosamine = di-trans,octa-cis-undecaprenyl diphospho-[N-acetyl-alpha-D-glucosaminyl-(1->4)]-N-acetyl-alpha-D-muramoyl-L-alanyl-D-glutamyl-meso-2,6-diaminopimeloyl-D-alanyl-D-alanine + UDP + H(+) [RHEA:31227]
  Location: Cell inner membrane; Peripheral membrane protein; Cytoplasmic side
  Evidence for the pathway: by sequence model

Pathway: peptidoglycan biosynthesis (cell wall biogenesis) in Rhodopseudomonas palustris (strain BisB5).
